(2S)-naringenin 7-O-beta-D-glucoside + H2O = (2S)-naringenin + beta-D-glucose
Rhea reaction RHEA:69671

Left side:
- (2S)-naringenin 7-O-beta-D-glucoside [naringenin 7-O-β-D-glucoside]: CHEBI:28327; formula C21H22O10, charge 0; SMILES O=C1C[C@@H](c2ccc(O)cc2)Oc2cc(O[C@@H]3O[C@H](CO)[C@@H](O)[C@H](O)[C@H]3O)cc(O)c21
- H2O [water]: CHEBI:15377; formula H2O, charge 0; SMILES O
Right side:
- (2S)-naringenin [(S)-naringenin]: CHEBI:17846; formula C15H12O5, charge 0; SMILES O=C1C[C@@H](c2ccc(O)cc2)Oc2cc(O)cc(O)c21
- beta-D-glucose [β-D-glucose]: CHEBI:15903; formula C6H12O6, charge 0; SMILES OC[C@H]1O[C@@H](O)[C@H](O)[C@@H](O)[C@@H]1O
Reaction SMILES (left to right): O=C1C[C@@H](C2=CC=C(O)C=C2)OC2=C1C(O)=CC(O[C@@H]1O[C@H](CO)[C@@H](O)[C@H](O)[C@H]1O)=C2.[H]O[H]>>O=C1C[C@@H](C2=CC=C(O)C=C2)OC2=CC(O)=CC(O)=C12.OC[C@H]1O[C@@H](O)[C@H](O)[C@@H](O)[C@@H]1O
Status: approved, chemically balanced.
Comment: Published in: "The configurations at the anomeric carbon of the reaction products of some digestive carbohydrases." Semenza, G., Curtius, H.-C., Raunhardt, O. & Muller, M. (1969) Carbohydr. Res.10, 417-428.

Enzymes curated in Swiss-Prot (4 proteins, 4 organisms):
- Ovis aries (Sheep): LCT, Lactase/phlorizin hydrolase (W5PLZ6; physiological direction left-to-right; experimental; PMID:12594539)
- Homo sapiens (Human): LCT, Lactase/phlorizin hydrolase (P09848; physiological direction left-to-right; by similarity)
- Oryctolagus cuniculus (Rabbit): LCT, Lactase/phlorizin hydrolase (P09849; physiological direction left-to-right; by similarity)
- Rattus norvegicus (Rat): Lct, Lactase/phlorizin hydrolase (Q02401; physiological direction left-to-right; by similarity)

Literature: PMID:11106409, PMID:12594539
